Organism: Homo sapiens
Source: UniProt tissue, tissue

Members (4):
1. CYP4X1, RGS9, SLC39A14, TAAR3P

Category: Globus pallidus